dTDP-L-epivancosamine (cpd09092) in ModelSEED biochemistry

formula C17H28N3O13P2, charge -1, mass 544.0; SMILES Cc1cn([C@H]2C[C@H](O)[C@@H](COP(=O)([O-])OP(=O)([O-])O[C@@H]3C[C@](C)([NH3+])[C@@H](O)[C@H](C)O3)O2)c(=O)[nH]c1=O; InChIKey HRODALWRJULFHW-FMVYZHRWSA-M

Synonyms: dTDP-3-amino-2,3,6-trideoxy-3-methyl-beta-L-arabino-hexopyranose; dTDP-beta-L-4-epi-vancosamine

KEGG C12321; MetaCyc CPD-15746; ChEBI 75957

Formed in:
- NADPH + H+ + dTDP-L-4-oxovancosamine <=> NADP + dTDP-L-epivancosamine (rxn04478)
Consumed in:
- dTDP-L-epivancosamine + Desvancosaminyl-vancomycin <=> H+ + dTDP + Chloroorienticin B (rxn40349, EC 2.4.1.311)
- dTDP-L-epivancosamine + devancosaminyl-vancomycin <=> H+ + dTDP + 4-epi-balhimycin (rxn43059, EC 2.4.1.311)
- dTDP-L-epivancosamine + 4-epi-balhimycin <=> H+ + dTDP + chloroeremomycin (rxn43906)
- S-Adenosyl-L-methionine + dTDP-L-epivancosamine <=> S-Adenosyl-homocysteine + H+ + dTDP-beta-L-evernosamine (rxn44047)